One subsystem of Herrgård2008_MetabolicNetwork_Yeast (BioModels MODEL0072364382), a genome-scale metabolic model of Saccharomyces cerevisiae: 1 reaction.

reaction | equation | compartment | EC | gene rule | PMID
acetyl-CoA synthetase nuclear | Acetate + ATP + CoA <-> Acetyl-CoA + AMP + Diphosphate | nucleus | 6.2.1.1 | - | 16857587

Subsystem: Pyrimidine Metabolism